Pathway: polypeptide chain elongation
Organism: Zygosaccharomyces rouxii (Yeast) (Saccharomyces rouxii)

Class: Protein biosynthesis

Member: Elongation factor 3, gene TEF3 (ZYRO0E05148g), UniProt C5E4D9, EC 3.6.4.-
  ATP + H2O = ADP + phosphate + H(+) [RHEA:13065]
  Location: Cytoplasm, cytosol
  Function: Ribosome-dependent ATPase that functions in cytoplasmic translation elongation (PubMed:39247690). Required for the ATP-dependent release of deacylated tRNA from the ribosomal E-site during protein biosynthesis (By similarity). Stimulates the eEF1A-dependent binding of aminoacyl-tRNA to the ribosomal A-site, which has reduced affinity for tRNA as long as the E-site is occupied (By similarity). Assists translation termination by stimulating the release of nascent protein from the ribosome by release factors (By similarity).
  Evidence for the pathway: by similarity
